# hsa-miR-517-5p

Organism: Mus musculus
Source: miRTarBase
Content: experimentally tested microRNA to target interactions; genes are those of the organism named

Weak evidence from HITS-CLIP聽, PMID 24038734 (1):
- Tnfrsf10b (tumor necrosis factor receptor superfamily, member 10b)
